MNXR203803: reaction in the MetaNetX namespace

Reaction: L-histidyl-[protein] (MNXM1091306) + UTP (MNXM1101474) = diphosphate (MNXM11) + N(tele)-(5'-uridylyl)-L-histidyl-[protein] (MNXM1563542)
Not balanced or not checked.

The same reaction in each source database:
- Rhea 83891: L-histidyl-[protein] + UTP = N(tele)-(5'-uridylyl)-L-histidyl-[protein] + diphosphate
